One subsystem of iKS1317 (BioModels BIOMD0000001087), a genome-scale metabolic model of an unnamed organism: 24 reactions and 37 genes.
The model assigns no subsystems; reactions are grouped by the KEGG pathway of their KEGG reaction, so a group may be only a fragment of its pathway.

- 2-Dehydro-3-deoxy-D-gluconate + ATP => 2-Dehydro-3-deoxy-D-gluconate 6-phosphate + ADP + H+ in the cytoplasm. 2-dehydro-3-deoxygluconokinase (EC 2.7.1.45), encoded by SCE65.10c [SCO3474] or SCM2.04c [SCO0851] or SCE65.30c [SCO3494] or SCO4988. Rhea 14800; KEGG R01541; MetaNetX MNXR474.
- 2-Dehydro-3-deoxy-D-gluconate 6-phosphate => Glyceraldehyde 3-phosphate + Pyruvate in the cytoplasm. 2-dehydro-3-deoxy-phosphogluconate aldolase (EC 4.1.2.14), encoded by SCM2.05c [SCO0852] or SCO2298 or SCE65.09c [SCO3473] or SCE65.31c [SCO3495]. Rhea 17092; KEGG R05605; MetaNetX MNXR2854.
- alpha-D-Ribose 5-phosphate + D-Xylulose 5-phosphate <=> Glyceraldehyde 3-phosphate + Sedoheptulose 7-phosphate in the cytoplasm. transketolase (EC 2.2.1.1), encoded by SCO1935 or tktA2 [SCO6497] or tktB [SCO6663]. Rhea 10511; KEGG R01641; MetaNetX MNXR107105.
- beta-D-Fructose 1,6-bisphosphate <=> Dihydroxyacetone phosphate + Glyceraldehyde 3-phosphate in the cytoplasm. beta-D-fructose-1,6-bisphosphate D-glyceraldehyde-3-phosphate-lyase (glycerone-phosphate-forming) (EC 4.1.2.13), encoded by SCO3649 or agaY [SCO5852]. KEGG R01070; MetaNetX MNXR83623.
- Glyceraldehyde 3-phosphate + Sedoheptulose 7-phosphate <=> D-Erythrose 4-phosphate + beta-D-Fructose 6-phosphate in the cytoplasm. sedoheptulose-7-phosphate:D-glyceraldehyde-3-phosphate glyceronetransferase (EC 2.2.1.2), encoded by SCO1936 or tal1 [SCO6662]. KEGG R01827; MetaNetX MNXR83624.
- beta-D-Fructose 6-phosphate + Glyceraldehyde 3-phosphate <=> D-Erythrose 4-phosphate + D-Xylulose 5-phosphate in the cytoplasm. beta-D-Fructose 6-phosphate:D-glyceraldehyde-3-phosphate glycolaldehyde transferase (EC 2.2.1.1), encoded by SCO1935 or tktA2 [SCO6497] or tktB [SCO6663]. Rhea 27629; KEGG R01830; MetaNetX MNXR4173.
- Phosphate + D-Xylulose 5-phosphate => Acetyl phosphate + Glyceraldehyde 3-phosphate + H2O in the cytoplasm. phosphoketolase (EC 4.1.2.9), encoded by SCO0617. Rhea 10471; KEGG R01621; MetaNetX MNXR107093.
- D-Ribulose 5-phosphate <=> D-Xylulose 5-phosphate in the cytoplasm. ribulose 5-phosphate 3-epimerase (EC 5.1.3.1), encoded by SCO1464. Rhea 13680; KEGG R01529; MetaNetX MNXR2901.
- beta-D-Fructose 1,6-bisphosphate + H2O <=> beta-D-Fructose 6-phosphate + Phosphate in the cytoplasm. beta-D-Fructose 1,6-bisphosphate 1-phosphohydrolase (EC 3.1.3.11), encoded by glpX [SCO5047]. KEGG R04780; MetaNetX MNXR69659.
- alpha-D-Glucose 6-phosphate <=> beta-D-Fructose 6-phosphate in the cytoplasm. alpha-D-Glucose 6-phosphate ketol-isomerase (EC 5.3.1.9), encoded by pgi [SCO1942] or pgi [SCO6659]. KEGG R02740; MetaNetX MNXR69666.
- ATP + Deoxyribose => 2-Deoxy-D-ribose 5-phosphate + ADP + H+ in the cytoplasm. Deoxyribokinase (EC 2.7.1.15), encoded by SCC57A.19 [SCO2748]. KEGG R02750; MetaNetX MNXR560.
- 2-Deoxy-D-ribose 5-phosphate => Acetaldehyde + Glyceraldehyde 3-phosphate in the cytoplasm. deoxyribose-phosphate aldolase (EC 4.1.2.4), encoded by SCK13.06c [SCO4914]. Rhea 12824; KEGG R01066; MetaNetX MNXR601.
- 2-Deoxy-D-ribose 1-phosphate <=> 2-Deoxy-D-ribose 5-phosphate in the cytoplasm. phosphopentomutase 2 (deoxyribose) (EC 5.4.2.7), encoded by pgm [SCO7443]. Rhea 27661; KEGG R02749; MetaNetX MNXR1636.
- alpha-D-Ribose 1-phosphate <=> alpha-D-Ribose 5-phosphate in the cytoplasm. phosphopentomutase (EC 5.4.2.7), encoded by pgm [SCO7443]. Rhea 18796; KEGG R01057; MetaNetX MNXR106810.
- ATP + alpha-D-Ribose 5-phosphate <=> AMP + H+ + 5-Phospho-alpha-D-ribose 1-diphosphate in the cytoplasm. phosphoribosylpyrophosphate synthetase (EC 2.7.6.1), encoded by SCO0782 or SCO3123. Rhea 15612; KEGG R01049; MetaNetX MNXR106802.
- alpha-D-Ribose 5-phosphate <=> D-Ribulose 5-phosphate in the cytoplasm. ribose-5-phosphate isomerase (EC 5.3.1.6), encoded by SCF55.03c [SCO0579] or 2SCG58.24c [SCO1224] or SC8E4.02c [SCO2627]. Rhea 14660; KEGG R01056; MetaNetX MNXR106809.
- 6-Phospho-D-gluconate + NADP+ <=> CO2 + NADPH + D-Ribulose 5-phosphate in the cytoplasm. phosphogluconate dehydrogenase (NADP) (EC 1.1.1.44), encoded by SCO0975 or SCH18.14c [SCO3877] or SC5A7.08c [SCO6658]. KEGG R01528; MetaNetX MNXR31666.
- ATP + D-Ribose => ADP + H+ + alpha-D-Ribose 5-phosphate in the cytoplasm. ribokinase (EC 2.7.1.15), encoded by SCC57A.19 [SCO2748]. Rhea 13700; KEGG R01051; MetaNetX MNXR106804.
- ATP + (R)-Glycerate => D-Glycerate 2-phosphate + ADP + H+ in the cytoplasm. glycerate kinase (EC 2.7.1.165), encoded by SC6G10.18 [SCO2145] or SC9C7.02 [SCO6466]. Rhea 27380; KEGG R08572; MetaNetX MNXR82699.
- D-Glucono-1,5-lactone + H2O <=> D-Gluconate + H+ in the cytoplasm. gluconolactonase (EC 3.1.1.17), encoded by SCF11.04 [SCO0524]. Rhea 10443; KEGG R01519; MetaNetX MNXR107037.
- ATP + D-Gluconate => 6-Phospho-D-gluconate + ADP + H+ in the cytoplasm. gluconokinase (EC 2.7.1.12), encoded by SCI52.21 [SCO1679]. Rhea 19436; KEGG R01737; MetaNetX MNXR1037.
- alpha-D-Glucose 6-phosphate <=> beta-D-glucose-6-phosphate in the cytoplasm. alpha-D-Glucose 6-phosphate ketol-isomerase (EC 5.3.1.9), encoded by pgi [SCO1942] or pgi [SCO6659]. Rhea 16252; KEGG R02739.
- beta-D-glucose-6-phosphate + NADP+ <=> 6-phospho-D-glucono-1,5-lactone + H+ + NADPH in the cytoplasm. beta-D-glucose-6-phosphate:NADP+ 1-oxoreductase (EC 1.1.1.49), encoded by SCO1937 or SCO6661. KEGG R02736; MetaNetX MNXR4174.
- 6-phospho-D-glucono-1,5-lactone + H2O => 6-Phospho-D-gluconate + H+ in the cytoplasm. 6-phosphogluconolactonase (EC 3.1.1.31), encoded by SCC22.21 [SCO1939]. Rhea 12559; KEGG R02035; MetaNetX MNXR69200.

Subsystem: Pentose phosphate pathway